OR2C3 (olfactory receptor, family 2, subfamily C, member 3)
Signalling relations curated in SPIKE. Organism: Homo sapiens.

Member of: Olfactory receptors-F2 (family)